Pathway: phosphatidylethanolamine biosynthesis
Organism: Rattus norvegicus (Rat)

Class: Phospholipid metabolism

Member: Phosphatidylserine decarboxylase proenzyme, mitochondrial, gene Pisd, UniProt D3ZAW2, EC 4.1.1.65
  a 1,2-diacyl-sn-glycero-3-phospho-L-serine + H(+) = a 1,2-diacyl-sn-glycero-3-phosphoethanolamine + CO2 [RHEA:20828] PMID:2618245
  Cofactors: pyruvate
  Regulation: Inhibited by hydroxylamine.
  Location: [Phosphatidylserine decarboxylase beta chain]: Mitochondrion inner membrane; Single-pass membrane protein; Intermembrane side. [Phosphatidylserine decarboxylase alpha chain]: Mitochondrion inner membrane; Peripheral membrane protein; Intermembrane side. Cytoplasm. Mitochondrion inner membrane. Lipid droplet
  Evidence for the pathway: curator inference (PMID:2618245)

Sub-pathway: phosphatidylethanolamine from ethanolamine
Step 1 of 3: Choline kinase alpha, gene Chka, UniProt Q01134, EC 2.7.1.32, 2.7.1.82
  choline + ATP => phosphocholine + ADP + H(+) [RHEA:12837]
  ethanolamine + ATP => phosphoethanolamine + ADP + H(+) [RHEA:13069]
  L-tyrosyl-[protein] + ATP => O-phospho-L-tyrosyl-[protein] + ADP + H(+) [RHEA:10596]
  Location: Cytoplasm, cytosol. [Isoform 1]: Lipid droplet
  Evidence for the pathway: by similarity
Step 1 of 3: Choline/ethanolamine kinase, gene Chkb, UniProt O54783, EC 2.7.1.32, 2.7.1.82
  choline + ATP => phosphocholine + ADP + H(+) [RHEA:12837]
  ethanolamine + ATP => phosphoethanolamine + ADP + H(+) [RHEA:13069]
  Evidence for the pathway: by similarity
Step 1 of 3: Ethanolamine kinase 2, gene Etnk2, UniProt D3ZRW8, EC 2.7.1.82
  ethanolamine + ATP = phosphoethanolamine + ADP + H(+) [RHEA:13069]
  Evidence for the pathway: by similarity
Step 2 of 3: Ethanolamine-phosphate cytidylyltransferase, gene Pcyt2, UniProt O88637, EC 2.7.7.14
  phosphoethanolamine + CTP + H(+) => CDP-ethanolamine + diphosphate [RHEA:24592]
  Evidence for the pathway: by similarity
Step 3 of 3: Choline/ethanolaminephosphotransferase 1, gene Cept1, UniProt Q6AXM5, EC 2.7.8.1, 2.7.8.2, 2.7.8.22
  CDP-ethanolamine + a 1,2-diacyl-sn-glycerol => a 1,2-diacyl-sn-glycero-3-phosphoethanolamine + CMP + H(+) [RHEA:32943]
  CDP-choline + a 1,2-diacyl-sn-glycerol => a 1,2-diacyl-sn-glycero-3-phosphocholine + CMP + H(+) [RHEA:32939]
  1-O-alkyl-2-acyl-sn-glycerol + CDP-choline => a 1-O-alkyl-2-acyl-sn-glycero-3-phosphocholine + CMP + H(+) [RHEA:36179]
  a 1-O-(1Z-alkenyl)-2-acyl-sn-glycerol + CDP-choline => a 1-O-(1Z-alkenyl)-2-acyl-sn-glycero-3-phosphocholine + CMP + H(+) [RHEA:36227]
  1,2-dioctanoyl-sn-glycerol + CDP-choline => 1,2-dioctanoyl-sn-glycero-3-phosphocholine + CMP + H(+) [RHEA:54232]
  1,2-didecanoyl-sn-glycerol + CDP-choline => 1,2-didecanoyl-sn-glycero-3-phosphocholine + CMP + H(+) [RHEA:54236]
  CDP-choline + 1,2-di-(9Z-octadecenoyl)-sn-glycerol => 1,2-di-(9Z-octadecenoyl)-sn-glycero-3-phosphocholine + CMP + H(+) [RHEA:54240]
  1-hexadecanoyl-2-(9Z-octadecenoyl)-sn-glycerol + CDP-choline => 1-hexadecanoyl-2-(9Z-octadecenoyl)-sn-glycero-3-phosphocholine + CMP + H(+) [RHEA:54244]
  CDP-ethanolamine + 1,2-di-(9Z-octadecenoyl)-sn-glycerol => 1,2-di-(9Z-octadecenoyl)-sn-glycero-3-phosphoethanolamine + CMP + H(+) [RHEA:54248]
  1-hexadecanoyl-2-(9Z-octadecenoyl)-sn-glycerol + CDP-ethanolamine => 1-hexadecanoyl-2-(9Z-octadecenoyl)-sn-glycero-3-phosphoethanolamine + CMP + H(+) [RHEA:54252]
  1-hexadecanoyl-2-(4Z,7Z,10Z,13Z,16Z,19Z-docosahexaenoyl)-sn-glycerol + CDP-choline => 1-hexadecanoyl-2-(4Z,7Z,10Z,13Z,16Z,19Z-docosahexaenoyl)-sn-glycero-3-phosphocholine + CMP + H(+) [RHEA:54332]
  1,2-di-(9Z-hexadecenoyl)-sn-glycerol + CDP-choline => 1,2-di-(9Z-hexadecenoyl)-sn-glycero-3-phosphocholine + CMP + H(+) [RHEA:54336]
  1,2-di-(9Z-hexadecenoyl)-sn-glycerol + CDP-ethanolamine => 1,2-di-(9Z-hexadecenoyl)-sn-glycero-3-phosphoethanolamine + CMP + H(+) [RHEA:54340]
  1-O-hexadecyl-2-acetyl-sn-glycerol + CDP-choline => 1-O-hexadecyl-2-acetyl-sn-glycero-3-phosphocholine + CMP + H(+) [RHEA:54348]
  1-O-hexadecyl-2-(5Z,8Z,11Z,14Z-eicosatetraenoyl)-sn-glycerol + CDP-choline => 1-O-hexadecyl-2-(5Z,8Z,11Z,14Z)-eicosatetraenoyl-sn-glycero-3-phosphocholine + CMP + H(+) [RHEA:54352]
  Cofactors: Mg(2+), Mn(2+)
  Location: Endoplasmic reticulum membrane; Multi-pass membrane protein. Nucleus membrane; Multi-pass membrane protein
  Function: Catalyzes both phosphatidylcholine and phosphatidylethanolamine biosynthesis from CDP-choline and CDP-ethanolamine, respectively. Involved in protein-dependent process of phospholipid transport to distribute phosphatidyl choline to the lumenal surface. Has a higher cholinephosphotransferase activity than ethanolaminephosphotransferase activity.
  Evidence for the pathway: by similarity
